Reaction: NADH (MNXM10) + H(+) (MNXM1) + cortisone (MNXM731048) = cortisol (MNXM730404) + NAD(+) (MNXM8)
Mass and charge balanced.
Compounds:
- NADH (MNXM10; chebi:57945), C21H27N7O14P2, charge -2, SMILES NC(=O)C1=CN([C@@H]2O[C@H](COP(=O)([O-])OP(=O)([O-])OC[C@H]3O[C@@H](N4C=NC5=C4N=CN=C5N)[C@H](O)[C@@H]3O)[C@@H](O)[C@H]2O)C=CC1
- H(+) (MNXM1; mnx:PROTON), H, charge 1, SMILES [H+]
- cortisone (MNXM731048; chebi:16962), C21H28O5, charge 0, SMILES C[C@]12CCC(=O)C=C1CC[C@@H]1[C@@H]2C(=O)C[C@@]2(C)[C@H]1CC[C@]2(O)C(=O)CO
- cortisol (MNXM730404; chebi:17650), C21H30O5, charge 0, SMILES C[C@]12CCC(=O)C=C1CC[C@@H]1[C@@H]2[C@@H](O)C[C@@]2(C)[C@H]1CC[C@]2(O)C(=O)CO
- NAD(+) (MNXM8; chebi:57540), C21H26N7O14P2, charge -1, SMILES NC(=O)C1=CC=C[N+]([C@@H]2O[C@H](COP(=O)([O-])OP(=O)([O-])OC[C@H]3O[C@@H](N4C=NC5=C4N=CN=C5N)[C@H](O)[C@@H]3O)[C@@H](O)[C@H]2O)=C1

The same reaction in each source database:
- BiGG: Nicotinamide adenine dinucleotide + Crtsl c = H+ + Nicotinamide adenine dinucleotide - reduced + Cortsn r
- KEGG: Cortisol + NAD+ <=> Cortisone + NADH + H+
- Rhea: cortisol + NAD(+) = cortisone + NADH + H(+)
- SABIO-RK: NAD+ + Cortisol = NADH + H+ + Cortisone
- ModelSEED: NAD + Cortisol = NADH + H+ + Cortisone
- VMH: h + Nicotinamide adenine dinucleotide - reduced + cortisone => Nicotinamide adenine dinucleotide + cortisol

Names: 11-beta-hydroxysteroid dehydrogenase type 2; cortisol:NAD+ 11-oxidoreductase; Cortisol:NAD+ 11-oxidoreductase; R02834; 11beta-hydroxysteroid dehydrogenase; 3(or 17)beta-hydroxysteroid dehydrogenase
EC numbers: 1.1.1; 1.1.1.-; 1.1.1.146 (11beta-hydroxysteroid dehydrogenase); 1.1.1.51 (3(or 17)beta-hydroxysteroid dehydrogenase)
Source identifiers: BiGG HSD11B2r, KEGG R02834, Rhea 50208, SABIO-RK 2700, ModelSEED rxn02034, VMH HSD11B2r
MetaNetX MNXR145244
